EC 3.4.23.B14: plasmepsin IV (BRENDA) (part 3 of 3)

Protein in Plasmodium vivax: studied in [Janka 2008]; PVC01_130047600;PVT01_130045800;PVW1_130047400 (O60989) [Moon 2011]; D4P4R3 (Indian isolates) [Rawat 2011]
Substrates and products in Plasmodium vivax: denatured human hemoglobin + H2O -> ? (preferred over native human hemoglobin. PvPM4 acts synergistically with cysteine proteases vivapain-2 and vivapain-3 in the hydrolysis of hemoglobin) [Moon 2011]; native human gemoglobin + H2O -> ? (poor substrate) [Moon 2011]
Inhibitors (-) in Plasmodium vivax: (3S,4S)-N-butyl-3-hydroxy-6-methyl-4-([N-[(naphthalen-2-yloxy)acetyl]isoleucyl]amino)heptanamide [Janka 2008]; N-([6-[(1-[[(1S,2S)-4-(butylamino)-2-hydroxy-1-(2-methylpropyl)-4-oxobutyl]carbamoyl]-2-methylbutyl)carbamoyl]naphthalen-2-yl]carbonyl)-L-leucine [Janka 2008]; N-([6-[(1-[[(1S,2S)-4-(butylamino)-2-hydroxy-1-(2-methylpropyl)-4-oxobutyl]carbamoyl]-2-methylbutyl)carbamoyl]naphthalen-2-yl]carbonyl)-L-leucyl-N-[4-[(6-methoxyquinolin-8-yl)amino]pentyl]-L-lysinamide [Janka 2008]; N-[(1R)-1-[[(1S,2S)-4-[[(1S)-5-amino-1-([4-[(6-methoxyquinolin-8-yl)amino]pentyl]carbamoyl)pentyl]amino]-1-benzyl-2-hydroxy-4-oxobutyl]carbamoyl]-2-methylpropyl]pyridine-2-carboxamide [Janka 2008]; N-[(1S,2S)-4-(butylamino)-2-hydroxy-1-(2-methylpropyl)-4-oxobutyl]-N2-([4-[4-([4-[(6-methoxyquinolin-8-yl)amino]pentyl]carbamoyl)phenoxy]phenyl]carbonyl)isoleucinamide [Janka 2008]; N-[(1S,2S)-4-(butylamino)-2-hydroxy-1-(2-methylpropyl)-4-oxobutyl]-N2-[[4-(4-[[(1R)-1-([4-[(6-methoxyquinolin-8-yl)amino]pentyl]carbamoyl)-3-methylbutyl]carbamoyl]phenoxy)phenyl]carbonyl]isoleucinamide [Janka 2008]; N-[(4-[2-[(1-[[(1S,2S)-4-(butylamino)-2-hydroxy-1-(2-methylpropyl)-4-oxobutyl]carbamoyl]-2-methylbutyl)amino]-2-oxoethyl]phenyl)acetyl]-L-leucyl-N-[4-[(6-methoxyquinolin-8-yl)amino]pentyl]-L-lysinamide [Janka 2008]; N-[(4-[4-[(1-[[(1S,2S)-4-(butylamino)-2-hydroxy-1-(2-methylpropyl)-4-oxobutyl]carbamoyl]-2-methylbutyl)carbamoyl]phenoxy]phenyl)carbonyl]-L-alanyl-N-[4-[(6-methoxyquinolin-8-yl)amino]pentyl]-L-lysinamide [Janka 2008]; N-[(4-[4-[(1-[[(1S,2S)-4-(butylamino)-2-hydroxy-1-(2-methylpropyl)-4-oxobutyl]carbamoyl]-2-methylbutyl)carbamoyl]phenoxy]phenyl)carbonyl]-L-leucine [Janka 2008]; N-[(4-[4-[(1-[[(1S,2S)-4-(butylamino)-2-hydroxy-1-(2-methylpropyl)-4-oxobutyl]carbamoyl]-2-methylbutyl)carbamoyl]phenoxy]phenyl)carbonyl]-L-leucyl-N-[4-[(6-methoxyquinolin-8-yl)amino]pentyl]-L-alaninamide [Janka 2008]; N-[(4-[4-[(1-[[(1S,2S)-4-(butylamino)-2-hydroxy-1-(2-methylpropyl)-4-oxobutyl]carbamoyl]-2-methylbutyl)carbamoyl]phenoxy]phenyl)carbonyl]-L-leucyl-N-[4-[(6-methoxyquinolin-8-yl)amino]pentyl]-L-lysinamide [Janka 2008]; N-[4-[(1-[[(1S,2S)-4-(butylamino)-2-hydroxy-1-(2-methylpropyl)-4-oxobutyl]carbamoyl]-2-methylbutyl)amino]-4-oxobutanoyl]-L-leucyl-N-[4-[(6-methoxyquinolin-8-yl)amino]pentyl]-L-lysinamide [Janka 2008]; N-[4-[([6-[(1-[[(1S,2S)-4-(butylamino)-2-hydroxy-1-(2-methylpropyl)-4-oxobutyl]carbamoyl]-2-methylbutyl)carbamoyl]naphthalen-2-yl]carbonyl)oxy]butanoyl]-L-leucyl-N-[4-[(6-methoxyquinolin-8-yl)amino]pentyl]-L-lysinamide [Janka 2008]
Inhibitors (-) in Plasmodium vivax: propyl N-[(4-[4-[(1-[[(1S,2S)-4-(butylamino)-2-hydroxy-1-(2-methylpropyl)-4-oxobutyl]carbamoyl]-2-methylbutyl)carbamoyl]phenoxy]phenyl)carbonyl]-L-leucyl-L-lysinate [Janka 2008]; propyl N-[(4-[4-[(1-[[(1S,2S)-4-(butylamino)-2-hydroxy-1-(2-methylpropyl)-4-oxobutyl]carbamoyl]-2-methylbutyl)carbamoyl]phenoxy]phenyl)carbonyl]-L-leucyl-N6-(tert-butoxycarbonyl)-L-lysinate [Janka 2008]; pepstatin (efficinet inhibition of autoprocessing to mature PM4) [Moon 2011]
Ki in Plasmodium vivax: 0.0000002 mM for N-[4-[([6-[(1-[[(1S,2S)-4-(butylamino)-2-hydroxy-1-(2-methylpropyl)-4-oxobutyl]carbamoyl]-2-methylbutyl)carbamoyl]naphthalen-2-yl]carbonyl)oxy]butanoyl]-L-leucyl-N-[4-[(6-methoxyquinolin-8-yl)amino]pentyl]-L-lysinamide [Janka 2008]; 0.00000024 mM for N-[(4-[4-[(1-[[(1S,2S)-4-(butylamino)-2-hydroxy-1-(2-methylpropyl)-4-oxobutyl]carbamoyl]-2-methylbutyl)carbamoyl]phenoxy]phenyl)carbonyl]-L-leucyl-N-[4-[(6-methoxyquinolin-8-yl)amino]pentyl]-L-alaninamide (37°C, pH 4.4) [Janka 2008]; 0.00000028 mM for N-[(4-[4-[(1-[[(1S,2S)-4-(butylamino)-2-hydroxy-1-(2-methylpropyl)-4-oxobutyl]carbamoyl]-2-methylbutyl)carbamoyl]phenoxy]phenyl)carbonyl]-L-alanyl-N-[4-[(6-methoxyquinolin-8-yl)amino]pentyl]-L-lysinamide (37°C, pH 4.4) [Janka 2008]; 0.0000007 mM for N-[(1S,2S)-4-(butylamino)-2-hydroxy-1-(2-methylpropyl)-4-oxobutyl]-N2-([4-[4-([4-[(6-methoxyquinolin-8-yl)amino]pentyl]carbamoyl)phenoxy]phenyl]carbonyl)isoleucinamide (37°C, pH 4.4) [Janka 2008]; 0.0000012 mM for N-[(4-[4-[(1-[[(1S,2S)-4-(butylamino)-2-hydroxy-1-(2-methylpropyl)-4-oxobutyl]carbamoyl]-2-methylbutyl)carbamoyl]phenoxy]phenyl)carbonyl]-L-leucyl-N-[4-[(6-methoxyquinolin-8-yl)amino]pentyl]-L-lysinamide (37°C, pH 4.4) [Janka 2008]; 0.0000015 mM for N-([6-[(1-[[(1S,2S)-4-(butylamino)-2-hydroxy-1-(2-methylpropyl)-4-oxobutyl]carbamoyl]-2-methylbutyl)carbamoyl]naphthalen-2-yl]carbonyl)-L-leucyl-N-[4-[(6-methoxyquinolin-8-yl)amino]pentyl]-L-lysinamide (37°C, pH 4.4) [Janka 2008]; 0.000002 mM for N-[(1R)-1-[[(1S,2S)-4-[[(1S)-5-amino-1-([4-[(6-methoxyquinolin-8-yl)amino]pentyl]carbamoyl)pentyl]amino]-1-benzyl-2-hydroxy-4-oxobutyl]carbamoyl]-2-methylpropyl]pyridine-2-carboxamide (37°C, pH 4.4) [Janka 2008]; 0.000004 mM for propyl N-[(4-[4-[(1-[[(1S,2S)-4-(butylamino)-2-hydroxy-1-(2-methylpropyl)-4-oxobutyl]carbamoyl]-2-methylbutyl)carbamoyl]phenoxy]phenyl)carbonyl]-L-leucyl-N6-(tert-butoxycarbonyl)-L-lysinate (37°C, pH 4.4) [Janka 2008]; 0.00001 mM for N-[(4-[4-[(1-[[(1S,2S)-4-(butylamino)-2-hydroxy-1-(2-methylpropyl)-4-oxobutyl]carbamoyl]-2-methylbutyl)carbamoyl]phenoxy]phenyl)carbonyl]-L-leucine [Janka 2008]; 0.000011 mM for propyl N-[(4-[4-[(1-[[(1S,2S)-4-(butylamino)-2-hydroxy-1-(2-methylpropyl)-4-oxobutyl]carbamoyl]-2-methylbutyl)carbamoyl]phenoxy]phenyl)carbonyl]-L-leucyl-L-lysinate (37°C, pH 4.4) [Janka 2008]; 0.000014 mM for N-[4-[(1-[[(1S,2S)-4-(butylamino)-2-hydroxy-1-(2-methylpropyl)-4-oxobutyl]carbamoyl]-2-methylbutyl)amino]-4-oxobutanoyl]-L-leucyl-N-[4-[(6-methoxyquinolin-8-yl)amino]pentyl]-L-lysinamide (37°C, pH 4.4) [Janka 2008]
Ki in Plasmodium vivax: 0.000015 mM for N-[(1S,2S)-4-(butylamino)-2-hydroxy-1-(2-methylpropyl)-4-oxobutyl]-N2-[[4-(4-[[(1R)-1-([4-[(6-methoxyquinolin-8-yl)amino]pentyl]carbamoyl)-3-methylbutyl]carbamoyl]phenoxy)phenyl]carbonyl]isoleucinamide (37°C, pH 4.4) [Janka 2008]; 0.000016 mM for N-[(4-[2-[(1-[[(1S,2S)-4-(butylamino)-2-hydroxy-1-(2-methylpropyl)-4-oxobutyl]carbamoyl]-2-methylbutyl)amino]-2-oxoethyl]phenyl)acetyl]-L-leucyl-N-[4-[(6-methoxyquinolin-8-yl)amino]pentyl]-L-lysinamide (37°C, pH 4.4) [Janka 2008]; 0.000017 mM for (3S,4S)-N-butyl-3-hydroxy-6-methyl-4-([N-[(naphthalen-2-yloxy)acetyl]isoleucyl]amino)heptanamide (37°C, pH 4.4) [Janka 2008]; 0.000047 mM for N-([6-[(1-[[(1S,2S)-4-(butylamino)-2-hydroxy-1-(2-methylpropyl)-4-oxobutyl]carbamoyl]-2-methylbutyl)carbamoyl]naphthalen-2-yl]carbonyl)-L-leucine (37°C, pH 4.4) [Janka 2008]
Localisation in Plasmodium vivax: vacuole [Janka 2008]
Post-translational modification in Plasmodium vivax: proteolytic modification (processing of PM4 into a mature enzyme occurrs through autocatalytic activity under acidic conditions in a pepstatin A-sensitive manner, in which process a portion of prodomain is essential for correct folding. Cysteine proteases vivapain-2 and vivapain-3 mediate the processing of PvPM4 into a mature enzyme) [Moon 2011]
Subunits in Plasmodium vivax: x * 44000, SDs-PAGE of preprotein, x * 37000, SDS-PAGE of mature protein [Moon 2011]
Molecular weight in Plasmodium vivax: 37000 Da (x * 44000, SDs-PAGE of preprotein, x * 37000, SDS-PAGE of mature protein) [Moon 2011]; 44000 Da (x * 44000, SDs-PAGE of preprotein, x * 37000, SDS-PAGE of mature protein) [Moon 2011]
pH optimum in Plasmodium vivax: 3.5-5.5 (broad) [Moon 2011]
Thermal stability in Plasmodium vivax: 37 °C (highly stable under acidic and neutral conditions) [Moon 2011]; 50 °C (unstable) [Moon 2011]
Crystal structure in Plasmodium vivax: analysis of 3D model of PM4 shows a typical aspartic protease structure with bi-lobed, compact and distinct peptide binding cleft [Rawat 2011]
Cloning in Plasmodium vivax: expression in Escherichia coli [Moon 2011]
Renaturation in Plasmodium vivax: bacterially expressed recombinant PvPM4 is insoluble, but it is easily refolded into a soluble protein [Moon 2011]
Names used in Plasmodium vivax: plasmepsin 4 [Janka 2008, Moon 2011]; PvPM4 [Janka 2008]; PM4 [Moon 2011]

Protein in Plasmodium berghei: rodent malaria parasite, wild-type line1037cl1 gene pm4 [Spaccapelo 2010]; studied in [Liu 2015]
Substrates and products in Plasmodium berghei: Lys-Pro-Ile-Gln-Phe-4-nitrophenylalanine-Arg-Leu + H2O -> Lys-Pro-Ile-Gln-Phe + 4-nitrophenylalanine-Arg-Leu [Liu 2015]; Lys-Pro-Ile-Leu-Phe-4-nitrophenylalanine-Arg-Leu + H2O -> Lys-Pro-Ile-Leu-Phe + 4-nitrophenylalanine-Arg-Leu [Liu 2015]; the enzyme cleaves preferably behind phenylalanine. The hydrolysis rates of the leucine and norleucine pools are 34% and 42% of that of the phenylalanine pool, respectively. In addition, no levels of hydrolysis are also detected for peptide pools containing four other P1 amino acid substitutes, asparagine (25%), glutamine (20%), tyrosine (18%) and tryptophan (17%). Hydrolyzed peptide products from the other 12 peptide pools, however, were barely detected [Liu 2015]; the plasmepsin 4 zymogen exhibits catalytic activity regardless of the presence of the pro-segment. Auto-maturation of the zymogen to mature enzyme is carried out at pH 4.5, 5.0, and 5.5 [Liu 2015]
Inhibitors (-) in Plasmodium berghei: KPFEL-CH2-NH-AWT [Liu 2015]; KPFSL-CH2-NH-LQF [Liu 2015]; KPLEF-CH2-NH-FRV [Liu 2015]; KPLEF-CH2-NH-YRV [Liu 2015]; KPVEF-CH2-NH-RQT [Liu 2015]; KPYEF-CH2-NH-RQF [Liu 2015]; Lys-Pro-norleucine-Ser-norleucine-CH2-NH-Leu-Gln-Ile [Liu 2015]; pepstatin A (competitive inhibitor) [Liu 2015]; Ro40-4388 (competitive inhibitor) [Liu 2015]
Ki in Plasmodium berghei: 0.00000011 mM for pepstatin A (at pH 5.0 and 37°C) [Liu 2015]; 0.00000012 mM for KPLEF-CH2-NH-YRV (at pH 5.0 and 37°C) [Liu 2015]; 0.0000014 mM for KPLEF-CH2-NH-FRV (at pH 5.0 and 37°C) [Liu 2015]; 0.000135 mM for Ro40-4388 (at pH 5.0 and 37°C) [Liu 2015]; 0.000375 mM for Lys-Pro-norleucine-Ser-norleucine-CH2-NH-Leu-Gln-Ile (at pH 5.0 and 37°C) [Liu 2015]; 0.000379 mM for KPFSL-CH2-NH-LQF (at pH 5.0 and 37°C) [Liu 2015]; 0.000502 mM for KPVEF-CH2-NH-RQT (at pH 5.0 and 37°C) [Liu 2015]; 0.0039 mM for KPYEF-CH2-NH-RQF (at pH 5.0 and 37°C) [Liu 2015]; 0.0081 mM for KPFEL-CH2-NH-AWT (at pH 5.0 and 37°C) [Liu 2015]
KM in Plasmodium berghei: 0.0021 mM for Lys-Pro-Ile-Leu-Phe-4-nitrophenylalanine-Arg-Leu (at pH 5.5 and 37°C) [Liu 2015]; 0.0038 mM for Lys-Pro-Ile-Gln-Phe-4-nitrophenylalanine-Arg-Leu (at pH 5.5 and 37°C) [Liu 2015]
kcat in Plasmodium berghei: 24.5 s-1 for Lys-Pro-Ile-Gln-Phe-4-nitrophenylalanine-Arg-Leu (at pH 5.5 and 37°C) [Liu 2015]; 34.9 s-1 for Lys-Pro-Ile-Leu-Phe-4-nitrophenylalanine-Arg-Leu (at pH 5.5 and 37°C) [Liu 2015]
kcat/KM in Plasmodium berghei: 6400 mM-1 s-1 for Lys-Pro-Ile-Gln-Phe-4-nitrophenylalanine-Arg-Leu (at pH 5.5 and 37°C) [Liu 2015]; 16500 mM-1 s-1 for Lys-Pro-Ile-Leu-Phe-4-nitrophenylalanine-Arg-Leu (at pH 5.5 and 37°C) [Liu 2015]
Function in Plasmodium berghei: malfunction (PM4 deficiency results in significantly less virulence than that for the parental parasite. Enzyme-deficient parasites fail to induce experimental cerebral malaria in susceptible mice, and resistant mice are able to clear infections) [Spaccapelo 2010]; physiological function (the enzyme contributes to hemoglobin digestion) [Spaccapelo 2010]
Localisation in Plasmodium berghei: lysosome [Spaccapelo 2010]; vacuole [Liu 2015]
Variants in Plasmodium berghei: construction of 1092cl4 and 1092cl6, two parasite lines deficient in expressing PM4, by gene disruption, and of mutant lines 688cl2 and 688cl3. PM4 deficiency results in significantly less virulence than that for the parental parasite. Enzyme-deficient parasites fail to induce experimental cerebral malaria in susceptible mice, and resistant mice are able to clear infections. The mutant acts as vaccine, immunity through antibody-mediated parasite clearance in the spleen, virulence-attenuated phenotypes, overview [Spaccapelo 2010]
Subunits in Plasmodium berghei: monomer (1 * 36000, mature enzyme, SDS-PAGE) [Liu 2015]; monomer (1 * 43000, zymogen, SDS-PAGE) [Liu 2015]
pH optimum in Plasmodium berghei: 5 (the mature enzyme shows highest catalytic activity at pH 5.0 and pH 5.5 with a 5 min pre-incubation) [Liu 2015]; 5.5 (the zymogen shows highest catalytic activity at pH 5.0 and pH 5.5 with a 5 min pre-incubation) [Liu 2015]
Temperature optimum in Plasmodium berghei: 37 °C [Liu 2015]
pH stability in Plasmodium berghei: 5-5.5 (the enzyme shows 75-90% of the maximal catalytic activity within 30 min pre-incubation at pH 5.0-5.5) [Liu 2015]
Cloning in Plasmodium berghei: gene pm4 [Spaccapelo 2010]; expressed in Escherichia coli BL21 Star (DE3) pLysS cells [Liu 2015]
Purification in Plasmodium berghei: HiTrap Q column chromatography and Superdex 75 gel filtration [Liu 2015]
Names used in Plasmodium berghei: plasmepsin 4 [Spaccapelo 2010, Liu 2015]; PM4 [Spaccapelo 2010, Liu 2015]

Protein in Plasmodium ovale: studied in [Janka 2008]
Inhibitors (-) in Plasmodium ovale: (3S,4S)-N-butyl-3-hydroxy-6-methyl-4-([N-[(naphthalen-2-yloxy)acetyl]isoleucyl]amino)heptanamide [Janka 2008]; N-([6-[(1-[[(1S,2S)-4-(butylamino)-2-hydroxy-1-(2-methylpropyl)-4-oxobutyl]carbamoyl]-2-methylbutyl)carbamoyl]naphthalen-2-yl]carbonyl)-L-leucine [Janka 2008]; N-([6-[(1-[[(1S,2S)-4-(butylamino)-2-hydroxy-1-(2-methylpropyl)-4-oxobutyl]carbamoyl]-2-methylbutyl)carbamoyl]naphthalen-2-yl]carbonyl)-L-leucyl-N-[4-[(6-methoxyquinolin-8-yl)amino]pentyl]-L-lysinamide [Janka 2008]; N-[(1R)-1-[[(1S,2S)-4-[[(1S)-5-amino-1-([4-[(6-methoxyquinolin-8-yl)amino]pentyl]carbamoyl)pentyl]amino]-1-benzyl-2-hydroxy-4-oxobutyl]carbamoyl]-2-methylpropyl]pyridine-2-carboxamide [Janka 2008]; N-[(1S,2S)-4-(butylamino)-2-hydroxy-1-(2-methylpropyl)-4-oxobutyl]-N2-([4-[4-([4-[(6-methoxyquinolin-8-yl)amino]pentyl]carbamoyl)phenoxy]phenyl]carbonyl)isoleucinamide [Janka 2008]; N-[(1S,2S)-4-(butylamino)-2-hydroxy-1-(2-methylpropyl)-4-oxobutyl]-N2-[[4-(4-[[(1R)-1-([4-[(6-methoxyquinolin-8-yl)amino]pentyl]carbamoyl)-3-methylbutyl]carbamoyl]phenoxy)phenyl]carbonyl]isoleucinamide [Janka 2008]; N-[(4-[2-[(1-[[(1S,2S)-4-(butylamino)-2-hydroxy-1-(2-methylpropyl)-4-oxobutyl]carbamoyl]-2-methylbutyl)amino]-2-oxoethyl]phenyl)acetyl]-L-leucyl-N-[4-[(6-methoxyquinolin-8-yl)amino]pentyl]-L-lysinamide [Janka 2008]; N-[(4-[4-[(1-[[(1S,2S)-4-(butylamino)-2-hydroxy-1-(2-methylpropyl)-4-oxobutyl]carbamoyl]-2-methylbutyl)carbamoyl]phenoxy]phenyl)carbonyl]-L-alanyl-N-[4-[(6-methoxyquinolin-8-yl)amino]pentyl]-L-lysinamide [Janka 2008]; N-[(4-[4-[(1-[[(1S,2S)-4-(butylamino)-2-hydroxy-1-(2-methylpropyl)-4-oxobutyl]carbamoyl]-2-methylbutyl)carbamoyl]phenoxy]phenyl)carbonyl]-L-leucine [Janka 2008]; N-[(4-[4-[(1-[[(1S,2S)-4-(butylamino)-2-hydroxy-1-(2-methylpropyl)-4-oxobutyl]carbamoyl]-2-methylbutyl)carbamoyl]phenoxy]phenyl)carbonyl]-L-leucyl-N-[4-[(6-methoxyquinolin-8-yl)amino]pentyl]-L-alaninamide [Janka 2008]; N-[(4-[4-[(1-[[(1S,2S)-4-(butylamino)-2-hydroxy-1-(2-methylpropyl)-4-oxobutyl]carbamoyl]-2-methylbutyl)carbamoyl]phenoxy]phenyl)carbonyl]-L-leucyl-N-[4-[(6-methoxyquinolin-8-yl)amino]pentyl]-L-lysinamide [Janka 2008]; N-[4-[(1-[[(1S,2S)-4-(butylamino)-2-hydroxy-1-(2-methylpropyl)-4-oxobutyl]carbamoyl]-2-methylbutyl)amino]-4-oxobutanoyl]-L-leucyl-N-[4-[(6-methoxyquinolin-8-yl)amino]pentyl]-L-lysinamide [Janka 2008]; N-[4-[([6-[(1-[[(1S,2S)-4-(butylamino)-2-hydroxy-1-(2-methylpropyl)-4-oxobutyl]carbamoyl]-2-methylbutyl)carbamoyl]naphthalen-2-yl]carbonyl)oxy]butanoyl]-L-leucyl-N-[4-[(6-methoxyquinolin-8-yl)amino]pentyl]-L-lysinamide [Janka 2008]
Inhibitors (-) in Plasmodium ovale: propyl N-[(4-[4-[(1-[[(1S,2S)-4-(butylamino)-2-hydroxy-1-(2-methylpropyl)-4-oxobutyl]carbamoyl]-2-methylbutyl)carbamoyl]phenoxy]phenyl)carbonyl]-L-leucyl-L-lysinate [Janka 2008]; propyl N-[(4-[4-[(1-[[(1S,2S)-4-(butylamino)-2-hydroxy-1-(2-methylpropyl)-4-oxobutyl]carbamoyl]-2-methylbutyl)carbamoyl]phenoxy]phenyl)carbonyl]-L-leucyl-N6-(tert-butoxycarbonyl)-L-lysinate [Janka 2008]
Ki in Plasmodium ovale: 0.0000004 mM for N-[4-[([6-[(1-[[(1S,2S)-4-(butylamino)-2-hydroxy-1-(2-methylpropyl)-4-oxobutyl]carbamoyl]-2-methylbutyl)carbamoyl]naphthalen-2-yl]carbonyl)oxy]butanoyl]-L-leucyl-N-[4-[(6-methoxyquinolin-8-yl)amino]pentyl]-L-lysinamide [Janka 2008]; 0.0000012 mM for N-[(4-[4-[(1-[[(1S,2S)-4-(butylamino)-2-hydroxy-1-(2-methylpropyl)-4-oxobutyl]carbamoyl]-2-methylbutyl)carbamoyl]phenoxy]phenyl)carbonyl]-L-alanyl-N-[4-[(6-methoxyquinolin-8-yl)amino]pentyl]-L-lysinamide (37°C, pH 4.4) [Janka 2008]; 0.0000017 mM for N-([6-[(1-[[(1S,2S)-4-(butylamino)-2-hydroxy-1-(2-methylpropyl)-4-oxobutyl]carbamoyl]-2-methylbutyl)carbamoyl]naphthalen-2-yl]carbonyl)-L-leucyl-N-[4-[(6-methoxyquinolin-8-yl)amino]pentyl]-L-lysinamide (37°C, pH 4.4) [Janka 2008]; 0.000002 mM for propyl N-[(4-[4-[(1-[[(1S,2S)-4-(butylamino)-2-hydroxy-1-(2-methylpropyl)-4-oxobutyl]carbamoyl]-2-methylbutyl)carbamoyl]phenoxy]phenyl)carbonyl]-L-leucyl-N6-(tert-butoxycarbonyl)-L-lysinate (37°C, pH 4.4) [Janka 2008]; 0.0000025 mM for N-[(4-[4-[(1-[[(1S,2S)-4-(butylamino)-2-hydroxy-1-(2-methylpropyl)-4-oxobutyl]carbamoyl]-2-methylbutyl)carbamoyl]phenoxy]phenyl)carbonyl]-L-leucyl-N-[4-[(6-methoxyquinolin-8-yl)amino]pentyl]-L-alaninamide (37°C, pH 4.4) [Janka 2008]; 0.000003 mM for N-[(1R)-1-[[(1S,2S)-4-[[(1S)-5-amino-1-([4-[(6-methoxyquinolin-8-yl)amino]pentyl]carbamoyl)pentyl]amino]-1-benzyl-2-hydroxy-4-oxobutyl]carbamoyl]-2-methylpropyl]pyridine-2-carboxamide (37°C, pH 4.4) [Janka 2008]; 0.000003 mM for N-[(1S,2S)-4-(butylamino)-2-hydroxy-1-(2-methylpropyl)-4-oxobutyl]-N2-([4-[4-([4-[(6-methoxyquinolin-8-yl)amino]pentyl]carbamoyl)phenoxy]phenyl]carbonyl)isoleucinamide (37°C, pH 4.4) [Janka 2008]; 0.00001 mM for N-[(4-[4-[(1-[[(1S,2S)-4-(butylamino)-2-hydroxy-1-(2-methylpropyl)-4-oxobutyl]carbamoyl]-2-methylbutyl)carbamoyl]phenoxy]phenyl)carbonyl]-L-leucyl-N-[4-[(6-methoxyquinolin-8-yl)amino]pentyl]-L-lysinamide (37°C, pH 4.4) [Janka 2008]; 0.000017 mM for propyl N-[(4-[4-[(1-[[(1S,2S)-4-(butylamino)-2-hydroxy-1-(2-methylpropyl)-4-oxobutyl]carbamoyl]-2-methylbutyl)carbamoyl]phenoxy]phenyl)carbonyl]-L-leucyl-L-lysinate (37°C, pH 4.4) [Janka 2008]; 0.000021 mM for N-[(1S,2S)-4-(butylamino)-2-hydroxy-1-(2-methylpropyl)-4-oxobutyl]-N2-[[4-(4-[[(1R)-1-([4-[(6-methoxyquinolin-8-yl)amino]pentyl]carbamoyl)-3-methylbutyl]carbamoyl]phenoxy)phenyl]carbonyl]isoleucinamide (37°C, pH 4.4) [Janka 2008]; 0.000038 mM for N-[(4-[2-[(1-[[(1S,2S)-4-(butylamino)-2-hydroxy-1-(2-methylpropyl)-4-oxobutyl]carbamoyl]-2-methylbutyl)amino]-2-oxoethyl]phenyl)acetyl]-L-leucyl-N-[4-[(6-methoxyquinolin-8-yl)amino]pentyl]-L-lysinamide (37°C, pH 4.4) [Janka 2008]
Ki in Plasmodium ovale: 0.000044 mM for N-[(4-[4-[(1-[[(1S,2S)-4-(butylamino)-2-hydroxy-1-(2-methylpropyl)-4-oxobutyl]carbamoyl]-2-methylbutyl)carbamoyl]phenoxy]phenyl)carbonyl]-L-leucine [Janka 2008]; 0.00016 mM for N-[4-[(1-[[(1S,2S)-4-(butylamino)-2-hydroxy-1-(2-methylpropyl)-4-oxobutyl]carbamoyl]-2-methylbutyl)amino]-4-oxobutanoyl]-L-leucyl-N-[4-[(6-methoxyquinolin-8-yl)amino]pentyl]-L-lysinamide (37°C, pH 4.4) [Janka 2008]; 0.0013 mM for (3S,4S)-N-butyl-3-hydroxy-6-methyl-4-([N-[(naphthalen-2-yloxy)acetyl]isoleucyl]amino)heptanamide (37°C, pH 4.4) [Janka 2008]
Localisation in Plasmodium ovale: vacuole [Janka 2008]
Names used in Plasmodium ovale: plasmepsin 4 [Janka 2008]; PoPM4 [Janka 2008]

Protein in Plasmodium gallinaceum: studied in [Li 2010]
Inhibitors (-) in Plasmodium gallinaceum: peptidomimetic and natural product aspartic protease inhibitors, calpain inhibitors, and anti-PgPM4 monoclonal antibodies significantly reduce parasite infectivity for mosquitoes [Li 2010]; N-acetyl-Leu-Leu-Met-CHO (calpaicin inhibitor II) [Li 2010]; N-acetyl-Leu-Leu-norleucinal (calpaicin inhibitor I) [Li 2010]
Localisation in Plasmodium gallinaceum: digestive vacuole (of asexual stage malaria parasites) [Li 2010]; extracellular (ookinete-secreted plasmepsin 4) [Li 2010]; microneme [Li 2010]; co-localization of PgPM4 with chitinase, PgCHT2 [Li 2010]
Source tissue in Plasmodium gallinaceum: presence of PgPM4 in the different life cycle stages, e.g. in asexual blood stage, overview [Li 2010]; ookinete (a fertilized zygote capable of moving spontaneously, the enzyme is located at the apical surface) [Li 2010]; zygote [Li 2010]
Names used in Plasmodium gallinaceum: PgPM4 [Li 2010]; plasmepsin 4 [Li 2010]

References:
[Janka 2008] Janka, L.; Clemente, J.; Vaiana, N.; Sparatore, A.; Romeo, S.; Dunn, B.M. Targeting the plasmepsin 4 orthologs of Plasmodium sp. with "double drug" inhibitors (2008), Protein Pept. Lett., 15, 868-873.
[Spaccapelo 2010] Spaccapelo, R.; Janse, C.J.; Caterbi, S.; Franke-Fayard, B.; Bonilla, J.A.; Syphard, L.M.; Di Cristina, M.; Dottorini, T.; Savarino, A.; Cassone, A.; Bistoni, F.; Waters, A.P.; Dame, J.B.; Crisanti, A. Plasmepsin 4-deficient Plasmodium berghei are virulence attenuated and induce protective immunity against experimental malaria (2010), Am. J. Pathol., 176, 205-217.
[Li 2010] Li, F.; Patra, K.P.; Yowell, C.A.; Dame, J.B.; Chin, K.; Vinetz, J.M. Apical surface expression of aspartic protease plasmepsin 4, a potential transmission-blocking target of the Plasmodium ookinete (2010), J. Biol. Chem., 285, 8076-8083.
[Moon 2011] Moon, S.U.; Kang, J.M.; Kim, T.S.; Kong, Y.; Sohn, W.M.; Na, B.K. Plasmodium vivax: collaborative roles for plasmepsin 4 and vivapains in hemoglobin hydrolysis (2011), Exp. Parasitol., 128, 127-132.
[Rawat 2011] Rawat, M.; Vijay, S.; Gupta, Y.; Dixit, R.; Tiwari, P.K.; Sharma, A. Sequence homology and structural analysis of plasmepsin 4 isolated from Indian Plasmodium vivax isolates (2011), Infect. Genet. Evol., 11, 924-933.
[Liu 2015] Liu, P.; Robbins, A.H.; Marzahn, M.R.; McClung, S.H.; Yowell, C.A.; Stevens, S.M.; Dame, J.B.; Dunn, B.M. Enzymatic characterization of recombinant food vacuole plasmepsin 4 from the rodent malaria parasite Plasmodium berghei (2015), PLoS ONE, 10, e0141758 .